an N(4)-(oligosaccharide-(1->3)-[oligosaccharide-(1->6)]-beta-D-Man-(1->4)-beta-D-GlcNAc-(1->4)-beta-D-GlcNAc)-L-asparaginyl-[protein] + H2O = an oligosaccharide-(1->3)-[oligosaccharide-(1->6)]-beta-D-mannosyl-(1->4)-N-acetyl-beta-D-glucosaminyl-(1->4)-N-acetyl-beta-D-glucosaminylamine + L-aspartyl-[protein] + H(+)
Rhea reaction RHEA:87771

Left side:
- an N(4)-(oligosaccharide-(1->3)-[oligosaccharide-(1->6)]-beta-D-Man-(1->4)-beta-D-GlcNAc-(1->4)-beta-D-GlcNAc)-L-asparaginyl-[protein]: GENERIC:18176; reactive part an N(4)-(oligosaccharide-(1->3)-[oligosaccharide-(1->6)]-beta-D-Man-(1->4)-beta-D-GlcNAc-(1->4)-alpha-D-GlcNAc)-L-asparaginyl residue (CHEBI:192714)
- H2O [water]: CHEBI:15377; formula H2O, charge 0; SMILES O
Right side:
- an oligosaccharide-(1->3)-[oligosaccharide-(1->6)]-beta-D-mannosyl-(1->4)-N-acetyl-beta-D-glucosaminyl-(1->4)-N-acetyl-beta-D-glucosaminylamine [oligosaccharide-(1→3)-[oligosaccharide-(1→6)]-β-D-mannosyl-(1→4)-N-acetyl-β-D-glucosaminyl-(1→4)-N-acetyl-β-D-glucosaminylamine]: CHEBI:747893; formula C22H37N3O15R2, charge 0
- L-aspartyl-[protein]: GENERIC:9867; reactive part L-aspartate residue (CHEBI:29961)
- H(+) [hydron]: CHEBI:15378; formula H, charge 1; SMILES [H+]
Status: approved, chemically balanced.

Enzymes curated in Swiss-Prot (10 proteins, 10 organisms):
- Caenorhabditis elegans: png-1, Peptide-N(4)-(N-acetyl-beta-glucosaminyl)asparagine amidase (Q9TW67; physiological direction left-to-right; experimental; PMID:31002798)
- Homo sapiens (Human): NGLY1, Peptide-N(4)-(N-acetyl-beta-glucosaminyl)asparagine amidase (Q96IV0; physiological direction left-to-right; experimental; PMID:37865174, PMID:38417795)
- Mus musculus (Mouse): Ngly1, Peptide-N(4)-(N-acetyl-beta-glucosaminyl)asparagine amidase (Q9JI78; physiological direction left-to-right; experimental; PMID:8021270)
- Caenorhabditis briggsae: png-1, Peptide-N(4)-(N-acetyl-beta-glucosaminyl)asparagine amidase (Q5WNE3; physiological direction left-to-right; by similarity)
- Danio rerio (Zebrafish) (Brachydanio rerio): ngly1, Peptide-N(4)-(N-acetyl-beta-glucosaminyl)asparagine amidase (Q503I8; physiological direction left-to-right; by similarity)
- Drosophila melanogaster (Fruit fly): Pngl, Peptide-N(4)-(N-acetyl-beta-glucosaminyl)asparagine amidase (Q7KRR5; physiological direction left-to-right; by similarity)
- Drosophila pseudoobscura pseudoobscura (Fruit fly): PNGase, Peptide-N(4)-(N-acetyl-beta-glucosaminyl)asparagine amidase (Q28YQ7; physiological direction left-to-right; by similarity)
- Gallus gallus (Chicken): NGLY1, Peptide-N(4)-(N-acetyl-beta-glucosaminyl)asparagine amidase (Q5ZJM3; physiological direction left-to-right; by similarity)
- Macaca fascicularis (Crab-eating macaque) (Cynomolgus monkey): NGLY1, Peptide-N(4)-(N-acetyl-beta-glucosaminyl)asparagine amidase (Q4R6F3; physiological direction left-to-right; by similarity)
- Rattus norvegicus (Rat): Ngly1, Peptide-N(4)-(N-acetyl-beta-glucosaminyl)asparagine amidase (Q5XI55; physiological direction left-to-right; by similarity)

Literature: PMID:29202016, PMID:25398991
